Heme O biosynthesis in Mycobacterium tuberculosis (strain ATCC 25177 / H37Ra)

Class: Porphyrin-containing compound metabolism

Sub-pathway: heme O from protoheme
Step 1 of 1: Protoheme IX farnesyltransferase, gene ctaB (MRA_1460), UniProt A5U2F4, EC 2.5.1.141
  heme b + (2E,6E)-farnesyl diphosphate + H2O = Fe(II)-heme o + diphosphate [RHEA:28070]
  Location: Cell membrane; Multi-pass membrane protein
  Evidence for the pathway: by sequence model
